sotorasib (part 3 of 4)
Homo sapiens, Comparative Toxicogenomics Database, MeSH C000706028

- [sotorasib co-treated with trametinib co-treated with NVP-BKM120] results in decreased expression of LINC03040 mRNA (PMID 36139627)
- [sotorasib co-treated with trametinib co-treated with NVP-BKM120] results in decreased expression of LIPG mRNA (PMID 36139627)
- [sotorasib co-treated with trametinib co-treated with NVP-BKM120] results in decreased expression of LIPH mRNA (PMID 36139627)
- [sotorasib co-treated with trametinib co-treated with NVP-BKM120] results in decreased expression of LONRF3 mRNA (PMID 36139627)
- [sotorasib co-treated with trametinib co-treated with NVP-BKM120] results in decreased expression of LOX mRNA (PMID 36139627)
- [sotorasib co-treated with trametinib co-treated with NVP-BKM120] results in decreased expression of LRATD2 mRNA (PMID 36139627)
- [sotorasib co-treated with trametinib co-treated with NVP-BKM120] results in increased expression of LRRC37A3 mRNA (PMID 36139627)
- [sotorasib co-treated with trametinib co-treated with NVP-BKM120] results in increased expression of LSR mRNA (PMID 36139627)
- [sotorasib co-treated with trametinib co-treated with NVP-BKM120] results in increased expression of LTBP1 mRNA (PMID 36139627)
- [sotorasib co-treated with trametinib co-treated with NVP-BKM120] results in decreased expression of LTBP2 mRNA (PMID 36139627)
- [sotorasib co-treated with trametinib co-treated with NVP-BKM120] results in decreased expression of LUCAT1 mRNA (PMID 36139627)
- [sotorasib co-treated with trametinib co-treated with NVP-BKM120] results in decreased expression of LYST mRNA (PMID 36139627)
- [sotorasib co-treated with trametinib co-treated with NVP-BKM120] results in increased expression of LZTS1 mRNA (PMID 36139627)
- [sotorasib co-treated with trametinib co-treated with NVP-BKM120] results in decreased expression of MAD1L1 mRNA (PMID 36139627)
- [sotorasib co-treated with trametinib co-treated with NVP-BKM120] results in decreased expression of MAFF mRNA (PMID 36139627)
- [sotorasib co-treated with trametinib co-treated with NVP-BKM120] results in increased expression of MAP1A mRNA (PMID 36139627)
- [sotorasib co-treated with trametinib co-treated with NVP-BKM120] results in increased expression of MAP3K4-AS1 mRNA (PMID 36139627)
- [sotorasib co-treated with trametinib co-treated with NVP-BKM120] results in increased expression of MAP4K1 mRNA (PMID 36139627)
- [sotorasib co-treated with trametinib co-treated with NVP-BKM120] results in decreased expression of MARCHF4 mRNA (PMID 36139627)
- [sotorasib co-treated with trametinib co-treated with NVP-BKM120] results in decreased expression of MAST4 mRNA (PMID 36139627)
- [sotorasib co-treated with trametinib co-treated with NVP-BKM120] results in increased expression of MATN2 mRNA (PMID 36139627)
- [sotorasib co-treated with trametinib co-treated with NVP-BKM120] results in decreased expression of MCTP1 mRNA (PMID 36139627)
- [sotorasib co-treated with trametinib co-treated with NVP-BKM120] results in increased expression of MDGA1 mRNA (PMID 36139627)
- [sotorasib co-treated with trametinib co-treated with NVP-BKM120] results in increased expression of MEIS1 mRNA (PMID 36139627)
- [sotorasib co-treated with trametinib co-treated with NVP-BKM120] results in increased expression of MEST mRNA (PMID 36139627)
- [sotorasib co-treated with trametinib co-treated with NVP-BKM120] results in decreased expression of MID1 mRNA (PMID 36139627)
- [sotorasib co-treated with trametinib co-treated with NVP-BKM120] results in decreased expression of MILR1 mRNA (PMID 36139627)
- [sotorasib co-treated with trametinib co-treated with NVP-BKM120] results in increased expression of MINDY2-DT mRNA (PMID 36139627)
- [sotorasib co-treated with trametinib co-treated with NVP-BKM120] results in decreased expression of MIR34AHG mRNA (PMID 36139627)
- [sotorasib co-treated with trametinib co-treated with NVP-BKM120] results in decreased expression of MLPH mRNA (PMID 36139627)
- [sotorasib co-treated with trametinib co-treated with NVP-BKM120] results in decreased expression of MMP1 mRNA (PMID 36139627)
- [sotorasib co-treated with trametinib co-treated with NVP-BKM120] results in decreased expression of MMP12 mRNA (PMID 36139627)
- [sotorasib co-treated with trametinib co-treated with NVP-BKM120] results in decreased expression of MMP13 mRNA (PMID 36139627)
- [sotorasib co-treated with trametinib co-treated with NVP-BKM120] results in decreased expression of MMP14 mRNA (PMID 36139627)
- [sotorasib co-treated with trametinib co-treated with NVP-BKM120] results in increased expression of MMP19 mRNA (PMID 36139627)
- [sotorasib co-treated with trametinib co-treated with NVP-BKM120] results in decreased expression of MMP3 mRNA (PMID 36139627)
- [sotorasib co-treated with trametinib co-treated with NVP-BKM120] results in decreased expression of MMP9 mRNA (PMID 36139627)
- [sotorasib co-treated with trametinib co-treated with NVP-BKM120] results in decreased expression of MORN3 mRNA (PMID 36139627)
- [sotorasib co-treated with trametinib co-treated with NVP-BKM120] results in increased expression of MPZL2 mRNA (PMID 36139627)
- [sotorasib co-treated with trametinib co-treated with NVP-BKM120] results in increased expression of MRAP2 mRNA (PMID 36139627)
- [sotorasib co-treated with trametinib co-treated with NVP-BKM120] results in increased expression of MT1F mRNA (PMID 36139627)
- [sotorasib co-treated with trametinib co-treated with NVP-BKM120] results in increased expression of MT1G mRNA (PMID 36139627)
- [sotorasib co-treated with trametinib co-treated with NVP-BKM120] results in decreased expression of MUC3A mRNA (PMID 36139627)
- [sotorasib co-treated with trametinib co-treated with NVP-BKM120] results in decreased expression of MUC5B mRNA (PMID 36139627)
- [sotorasib co-treated with trametinib co-treated with NVP-BKM120] results in decreased expression of MYBPH mRNA (PMID 36139627)
- [sotorasib co-treated with trametinib co-treated with NVP-BKM120] results in decreased expression of MYEOV mRNA (PMID 36139627)
- [sotorasib co-treated with trametinib co-treated with NVP-BKM120] results in decreased expression of MYH15 mRNA (PMID 36139627)
- [sotorasib co-treated with trametinib co-treated with NVP-BKM120] results in decreased expression of MYH16 mRNA (PMID 36139627)
- [sotorasib co-treated with trametinib co-treated with NVP-BKM120] results in decreased expression of MYO10 mRNA (PMID 36139627)
- [sotorasib co-treated with trametinib co-treated with NVP-BKM120] results in decreased expression of MYO15A mRNA (PMID 36139627)
- [sotorasib co-treated with trametinib co-treated with NVP-BKM120] results in decreased expression of MYO15B mRNA (PMID 36139627)
- [sotorasib co-treated with trametinib co-treated with NVP-BKM120] results in increased expression of MYO5C mRNA (PMID 36139627)
- [sotorasib co-treated with trametinib co-treated with NVP-BKM120] results in decreased expression of MYO7B mRNA (PMID 36139627)
- [sotorasib co-treated with trametinib co-treated with NVP-BKM120] results in decreased expression of N4BP3 mRNA (PMID 36139627)
- [sotorasib co-treated with trametinib co-treated with NVP-BKM120] results in decreased expression of NAV3 mRNA (PMID 36139627)
- [sotorasib co-treated with trametinib co-treated with NVP-BKM120] results in decreased expression of NDRG1 mRNA (PMID 36139627)
- [sotorasib co-treated with trametinib co-treated with NVP-BKM120] results in decreased expression of NDRG4 mRNA (PMID 36139627)
- [sotorasib co-treated with trametinib co-treated with NVP-BKM120] results in decreased expression of NDUFV2 mRNA (PMID 36139627)
- [sotorasib co-treated with trametinib co-treated with NVP-BKM120] results in increased expression of NEDD9 mRNA (PMID 36139627)
- [sotorasib co-treated with trametinib co-treated with NVP-BKM120] results in decreased expression of NES mRNA (PMID 36139627)
- [sotorasib co-treated with trametinib co-treated with NVP-BKM120] results in decreased expression of NEURL3 mRNA (PMID 36139627)
- [sotorasib co-treated with trametinib co-treated with NVP-BKM120] results in decreased expression of NGEF mRNA (PMID 36139627)
- [sotorasib co-treated with trametinib co-treated with NVP-BKM120] results in decreased expression of NHSL1 mRNA (PMID 36139627)
- [sotorasib co-treated with trametinib co-treated with NVP-BKM120] results in decreased expression of NHSL2 mRNA (PMID 36139627)
- [sotorasib co-treated with trametinib co-treated with NVP-BKM120] results in decreased expression of NIM1K mRNA (PMID 36139627)
- [sotorasib co-treated with trametinib co-treated with NVP-BKM120] results in decreased expression of NIPAL4 mRNA (PMID 36139627)
- [sotorasib co-treated with trametinib co-treated with NVP-BKM120] results in decreased expression of NKX2-1 mRNA (PMID 36139627)
- [sotorasib co-treated with trametinib co-treated with NVP-BKM120] results in decreased expression of NLGN1 mRNA (PMID 36139627)
- [sotorasib co-treated with trametinib co-treated with NVP-BKM120] results in decreased expression of NLRP1 mRNA (PMID 36139627)
- [sotorasib co-treated with trametinib co-treated with NVP-BKM120] results in increased expression of NMNAT2 mRNA (PMID 36139627)
- [sotorasib co-treated with trametinib co-treated with NVP-BKM120] results in decreased expression of NOG mRNA (PMID 36139627)
- [sotorasib co-treated with trametinib co-treated with NVP-BKM120] results in decreased expression of NOTCH4 mRNA (PMID 36139627)
- [sotorasib co-treated with trametinib co-treated with NVP-BKM120] results in decreased expression of NPAS1 mRNA (PMID 36139627)
- [sotorasib co-treated with trametinib co-treated with NVP-BKM120] results in increased expression of NPB mRNA (PMID 36139627)
- [sotorasib co-treated with trametinib co-treated with NVP-BKM120] results in decreased expression of NPHS1 mRNA (PMID 36139627)
- [sotorasib co-treated with trametinib co-treated with NVP-BKM120] results in decreased expression of NPR3 mRNA (PMID 36139627)
- [sotorasib co-treated with trametinib co-treated with NVP-BKM120] results in decreased expression of NPTX1 mRNA (PMID 36139627)
- [sotorasib co-treated with trametinib co-treated with NVP-BKM120] results in decreased expression of NR1D1 mRNA (PMID 36139627)
- [sotorasib co-treated with trametinib co-treated with NVP-BKM120] results in decreased expression of NR3C2 mRNA (PMID 36139627)
- [sotorasib co-treated with trametinib co-treated with NVP-BKM120] results in decreased expression of NREP mRNA (PMID 36139627)
- [sotorasib co-treated with trametinib co-treated with NVP-BKM120] results in increased expression of NRP1 mRNA (PMID 36139627)
- [sotorasib co-treated with trametinib co-treated with NVP-BKM120] results in decreased expression of NRP2 mRNA (PMID 36139627)
- [sotorasib co-treated with trametinib co-treated with NVP-BKM120] results in decreased expression of NT5E mRNA (PMID 36139627)
- [sotorasib co-treated with trametinib co-treated with NVP-BKM120] results in decreased expression of NTSR1 mRNA (PMID 36139627)
- [sotorasib co-treated with trametinib co-treated with NVP-BKM120] results in decreased expression of NYAP1 mRNA (PMID 36139627)
- [sotorasib co-treated with trametinib co-treated with NVP-BKM120] results in increased expression of OAS1 mRNA (PMID 36139627)
- [sotorasib co-treated with trametinib co-treated with NVP-BKM120] results in increased expression of OAS3 mRNA (PMID 36139627)
- [sotorasib co-treated with trametinib co-treated with NVP-BKM120] results in increased expression of OASL mRNA (PMID 36139627)
- [sotorasib co-treated with trametinib co-treated with NVP-BKM120] results in decreased expression of OBSCN mRNA (PMID 36139627)
- [sotorasib co-treated with trametinib co-treated with NVP-BKM120] results in decreased expression of ONECUT3 mRNA (PMID 36139627)
- [sotorasib co-treated with trametinib co-treated with NVP-BKM120] results in increased expression of OR2B6 mRNA (PMID 36139627)
- [sotorasib co-treated with trametinib co-treated with NVP-BKM120] results in increased expression of OR7E7P mRNA (PMID 36139627)
- [sotorasib co-treated with trametinib co-treated with NVP-BKM120] results in decreased expression of OSGIN1 mRNA (PMID 36139627)
- [sotorasib co-treated with trametinib co-treated with NVP-BKM120] results in increased expression of P2RX6 mRNA (PMID 36139627)
- [sotorasib co-treated with trametinib co-treated with NVP-BKM120] results in increased expression of P3H2 mRNA (PMID 36139627)
- [sotorasib co-treated with trametinib co-treated with NVP-BKM120] results in increased expression of PAG1 mRNA (PMID 36139627)
- [sotorasib co-treated with trametinib co-treated with NVP-BKM120] results in decreased expression of PAQR5 mRNA (PMID 36139627)
- [sotorasib co-treated with trametinib co-treated with NVP-BKM120] results in decreased expression of PAQR9 mRNA (PMID 36139627)
- [sotorasib co-treated with trametinib co-treated with NVP-BKM120] results in increased expression of PBLD mRNA (PMID 36139627)
- [sotorasib co-treated with trametinib co-treated with NVP-BKM120] results in increased expression of PCDHB12 mRNA (PMID 36139627)
- [sotorasib co-treated with trametinib co-treated with NVP-BKM120] results in decreased expression of PDE2A mRNA (PMID 36139627)
- [sotorasib co-treated with trametinib co-treated with NVP-BKM120] results in decreased expression of PDP2 mRNA (PMID 36139627)
- [sotorasib co-treated with trametinib co-treated with NVP-BKM120] results in decreased expression of PER1 mRNA (PMID 36139627)
- [sotorasib co-treated with trametinib co-treated with NVP-BKM120] results in decreased expression of PFKFB4 mRNA (PMID 36139627)
- [sotorasib co-treated with trametinib co-treated with NVP-BKM120] results in increased expression of PFN4 mRNA (PMID 36139627)
- [sotorasib co-treated with trametinib co-treated with NVP-BKM120] results in increased expression of PGBD5 mRNA (PMID 36139627)
- [sotorasib co-treated with trametinib co-treated with NVP-BKM120] results in decreased expression of PHLDA2 mRNA (PMID 36139627)
- [sotorasib co-treated with trametinib co-treated with NVP-BKM120] results in increased expression of PHOSPHO1 mRNA (PMID 36139627)
- [sotorasib co-treated with trametinib co-treated with NVP-BKM120] results in increased expression of PHTF1 mRNA (PMID 36139627)
- [sotorasib co-treated with trametinib co-treated with NVP-BKM120] results in decreased expression of PHYHIP mRNA (PMID 36139627)
- [sotorasib co-treated with trametinib co-treated with NVP-BKM120] results in increased expression of PIEZO2 mRNA (PMID 36139627)
- [sotorasib co-treated with trametinib co-treated with NVP-BKM120] results in decreased expression of PIK3CD-AS2 mRNA (PMID 36139627)
- [sotorasib co-treated with trametinib co-treated with NVP-BKM120] results in increased expression of PIK3IP1 mRNA (PMID 36139627)
- [sotorasib co-treated with trametinib co-treated with NVP-BKM120] results in increased expression of PIK3R3 mRNA (PMID 36139627)
- [sotorasib co-treated with trametinib co-treated with NVP-BKM120] results in decreased expression of PIWIL2 mRNA (PMID 36139627)
- [sotorasib co-treated with trametinib co-treated with NVP-BKM120] results in decreased expression of PKD1L2 mRNA (PMID 36139627)
- [sotorasib co-treated with trametinib co-treated with NVP-BKM120] results in increased expression of PLAAT4 mRNA (PMID 36139627)
- [sotorasib co-treated with trametinib co-treated with NVP-BKM120] results in decreased expression of PLAC1 mRNA (PMID 36139627)
- [sotorasib co-treated with trametinib co-treated with NVP-BKM120] results in decreased expression of PLAG1 mRNA (PMID 36139627)
- [sotorasib co-treated with trametinib co-treated with NVP-BKM120] results in increased expression of PLAT mRNA (PMID 36139627)
- [sotorasib co-treated with trametinib co-treated with NVP-BKM120] results in decreased expression of PLAUR mRNA (PMID 36139627)
- [sotorasib co-treated with trametinib co-treated with NVP-BKM120] results in decreased expression of PLCXD3 mRNA (PMID 36139627)
- [sotorasib co-treated with trametinib co-treated with NVP-BKM120] results in increased expression of PLD1 mRNA (PMID 36139627)
- [sotorasib co-treated with trametinib co-treated with NVP-BKM120] results in decreased expression of PLEK2 mRNA (PMID 36139627)
- [sotorasib co-treated with trametinib co-treated with NVP-BKM120] results in decreased expression of PLIN1 mRNA (PMID 36139627)
- [sotorasib co-treated with trametinib co-treated with NVP-BKM120] results in decreased expression of PLIN4 mRNA (PMID 36139627)
- [sotorasib co-treated with trametinib co-treated with NVP-BKM120] results in increased expression of PLXNA2 mRNA (PMID 36139627)
- [sotorasib co-treated with trametinib co-treated with NVP-BKM120] results in decreased expression of PODXL mRNA (PMID 36139627)
- [sotorasib co-treated with trametinib co-treated with NVP-BKM120] results in decreased expression of POFUT4 mRNA (PMID 36139627)
- [sotorasib co-treated with trametinib co-treated with NVP-BKM120] results in increased expression of POLR2J3 mRNA (PMID 36139627)
- [sotorasib co-treated with trametinib co-treated with NVP-BKM120] results in decreased expression of POU2F2 mRNA (PMID 36139627)
- [sotorasib co-treated with trametinib co-treated with NVP-BKM120] results in decreased expression of POU2F3 mRNA (PMID 36139627)
- [sotorasib co-treated with trametinib co-treated with NVP-BKM120] results in decreased expression of POU5F1B mRNA (PMID 36139627)
- [sotorasib co-treated with trametinib co-treated with NVP-BKM120] results in decreased expression of POU6F1 mRNA (PMID 36139627)
- [sotorasib co-treated with trametinib co-treated with NVP-BKM120] results in decreased expression of PPFIA3 mRNA (PMID 36139627)
- [sotorasib co-treated with trametinib co-treated with NVP-BKM120] results in decreased expression of PPM1N mRNA (PMID 36139627)
- [sotorasib co-treated with trametinib co-treated with NVP-BKM120] results in decreased expression of PPP1R16B mRNA (PMID 36139627)
- [sotorasib co-treated with trametinib co-treated with NVP-BKM120] results in decreased expression of PRAG1 mRNA (PMID 36139627)
- [sotorasib co-treated with trametinib co-treated with NVP-BKM120] results in decreased expression of PREX1 mRNA (PMID 36139627)
- [sotorasib co-treated with trametinib co-treated with NVP-BKM120] results in decreased expression of PRICKLE1 mRNA (PMID 36139627)
- [sotorasib co-treated with trametinib co-treated with NVP-BKM120] results in decreased expression of PRKG2 mRNA (PMID 36139627)
- [sotorasib co-treated with trametinib co-treated with NVP-BKM120] results in decreased expression of PRND mRNA (PMID 36139627)
- [sotorasib co-treated with trametinib co-treated with NVP-BKM120] results in increased expression of PRODH mRNA (PMID 36139627)
- [sotorasib co-treated with trametinib co-treated with NVP-BKM120] results in decreased expression of PRODH2 mRNA (PMID 36139627)
- [sotorasib co-treated with trametinib co-treated with NVP-BKM120] results in decreased expression of PRR5L mRNA (PMID 36139627)
- [sotorasib co-treated with trametinib co-treated with NVP-BKM120] results in decreased expression of PRSS22 mRNA (PMID 36139627)
- [sotorasib co-treated with trametinib co-treated with NVP-BKM120] results in decreased expression of PRSS53 mRNA (PMID 36139627)
- [sotorasib co-treated with trametinib co-treated with NVP-BKM120] results in decreased expression of PRTN3 mRNA (PMID 36139627)
- [sotorasib co-treated with trametinib co-treated with NVP-BKM120] results in decreased expression of PSD3 mRNA (PMID 36139627)
- [sotorasib co-treated with trametinib co-treated with NVP-BKM120] results in decreased expression of PSG1 mRNA (PMID 36139627)
- [sotorasib co-treated with trametinib co-treated with NVP-BKM120] results in decreased expression of PSG8 mRNA (PMID 36139627)
- [sotorasib co-treated with trametinib co-treated with NVP-BKM120] results in decreased expression of PSG9 mRNA (PMID 36139627)
- [sotorasib co-treated with trametinib co-treated with NVP-BKM120] results in increased expression of PSMB10 mRNA (PMID 36139627)
- [sotorasib co-treated with trametinib co-treated with NVP-BKM120] results in increased expression of PSMB9 mRNA (PMID 36139627)
- [sotorasib co-treated with trametinib co-treated with NVP-BKM120] results in decreased expression of PTGIR mRNA (PMID 36139627)
- [sotorasib co-treated with trametinib co-treated with NVP-BKM120] results in decreased expression of PTK6 mRNA (PMID 36139627)
- [sotorasib co-treated with trametinib co-treated with NVP-BKM120] results in increased expression of PXMP2 mRNA (PMID 36139627)
- [sotorasib co-treated with trametinib co-treated with NVP-BKM120] results in decreased expression of PYGB mRNA (PMID 36139627)
- [sotorasib co-treated with trametinib co-treated with NVP-BKM120] results in decreased expression of RAB11FIP4 mRNA (PMID 36139627)
- [sotorasib co-treated with trametinib co-treated with NVP-BKM120] results in decreased expression of RAB38 mRNA (PMID 36139627)
- [sotorasib co-treated with trametinib co-treated with NVP-BKM120] results in decreased expression of RAB39A mRNA (PMID 36139627)
- [sotorasib co-treated with trametinib co-treated with NVP-BKM120] results in decreased expression of RAB7B mRNA (PMID 36139627)
- [sotorasib co-treated with trametinib co-treated with NVP-BKM120] results in decreased expression of RAC2 mRNA (PMID 36139627)
- [sotorasib co-treated with trametinib co-treated with NVP-BKM120] results in decreased expression of RAPGEF5 mRNA (PMID 36139627)
- [sotorasib co-treated with trametinib co-treated with NVP-BKM120] results in decreased expression of RASA4 mRNA (PMID 36139627)
- [sotorasib co-treated with trametinib co-treated with NVP-BKM120] results in decreased expression of RASA4B mRNA (PMID 36139627)
- [sotorasib co-treated with trametinib co-treated with NVP-BKM120] results in increased expression of RASL11A mRNA (PMID 36139627)
- [sotorasib co-treated with trametinib co-treated with NVP-BKM120] results in decreased expression of RASSF9 mRNA (PMID 36139627)
- [sotorasib co-treated with trametinib co-treated with NVP-BKM120] results in increased expression of REEP1 mRNA (PMID 36139627)
- [sotorasib co-treated with trametinib co-treated with NVP-BKM120] results in decreased expression of REM2 mRNA (PMID 36139627)
- [sotorasib co-treated with trametinib co-treated with NVP-BKM120] results in decreased expression of RGMB mRNA (PMID 36139627)
- [sotorasib co-treated with trametinib co-treated with NVP-BKM120] results in increased expression of RIBC2 mRNA (PMID 36139627)
- [sotorasib co-treated with trametinib co-treated with NVP-BKM120] results in decreased expression of RIMKLA mRNA (PMID 36139627)
- [sotorasib co-treated with trametinib co-treated with NVP-BKM120] results in decreased expression of RNF182 mRNA (PMID 36139627)
- [sotorasib co-treated with trametinib co-treated with NVP-BKM120] results in decreased expression of RNF223 mRNA (PMID 36139627)
- [sotorasib co-treated with trametinib co-treated with NVP-BKM120] results in decreased expression of ROBO4 mRNA (PMID 36139627)
- [sotorasib co-treated with trametinib co-treated with NVP-BKM120] results in decreased expression of ROR1-AS1 mRNA (PMID 36139627)
- [sotorasib co-treated with trametinib co-treated with NVP-BKM120] results in decreased expression of ROR2 mRNA (PMID 36139627)
- [sotorasib co-treated with trametinib co-treated with NVP-BKM120] results in decreased expression of RORA mRNA (PMID 36139627)
- [sotorasib co-treated with trametinib co-treated with NVP-BKM120] results in increased expression of RPP38-DT mRNA (PMID 36139627)
- [sotorasib co-treated with trametinib co-treated with NVP-BKM120] results in decreased expression of RPS4XP2 mRNA (PMID 36139627)
- [sotorasib co-treated with trametinib co-treated with NVP-BKM120] results in decreased expression of RRAGD mRNA (PMID 36139627)
- [sotorasib co-treated with trametinib co-treated with NVP-BKM120] results in increased expression of RSPO1 mRNA (PMID 36139627)
- [sotorasib co-treated with trametinib co-treated with NVP-BKM120] results in decreased expression of RTN2 mRNA (PMID 36139627)
- [sotorasib co-treated with trametinib co-treated with NVP-BKM120] results in increased expression of RTP4 mRNA (PMID 36139627)
